bropirimine
Homo sapiens, Comparative Toxicogenomics Database, MeSH C033560

Interactions in context:
- UGT1A1 protein results in increased glucuronidation of bropirimine (PMID 14555337)
- UGT1A3 protein results in increased glucuronidation of bropirimine (PMID 14555337)
- UGT1A9 protein results in increased glucuronidation of bropirimine (PMID 14555337)
